Pathway figure: The Complex Genetic Architecture of the Metabolome
Paper: The Complex Genetic Architecture of the Metabolome. Eva K. F. Chan, et al. PLoS Genet. 2010 Nov;6(11):e1001198. PMC2973833, F1

Caption: Shown are the average metabolite levels across 96 accessions in Expt. A (orange) and Expt. B (blue). Error bars denote one standard deviation and asterisks denote significant and greater than two-fold difference between experiments. Purple arrows denote starch and sucrose metabolic pathway members and blue arrows correspond to the ascorbate metabolic pathway.
